EC 1.5.99.12: cytokinin dehydrogenase

Reaction catalysed:
- N(6)-dimethylallyladenine + A + H2O = 3-methyl-2-butenal + adenine + AH2
Other names: cytokinin oxidase
Comments:
- Catalyzes the oxidation of cytokinins, a family of N(6)-substituted adenine derivatives that are plant hormones, where the substituent is a prenyl group.
- Although this activity was previously thought to be catalyzed by a hydrogen-peroxide-forming oxidase, this enzyme does not require oxygen for activity and does not form hydrogen peroxide.
- 2,6-dichloroindophenol, methylene blue, nitroblue tetrazolium, phenazine methosulfate and copper(II) in the presence of imidazole can act as acceptors.
- This enzyme plays a part in regulating rice-grain production, with lower levels of the enzyme resulting in enhanced grain production.
Class: Oxidoreductases (EC 1.-.-.-) > Acting on the CH-NH group of donors (EC 1.5.-.-) > With other acceptors (EC 1.5.99.-)
Rhea reactions: N(6)-dimethylallyladenine + A + H2O = 3-methyl-2-butenal + adenine + AH2 (RHEA:13625)
Cofactors recorded on its proteins: FAD (21)

Swiss-Prot proteins (21 in 5 organisms):
- Arabidopsis thaliana (Mouse-ear cress): CKX1 (O22213), CKX2 (Q9FUJ3), CKX3 (Q9LTS3), CKX4 (Q9FUJ2), CKX5 (Q67YU0), CKX6 (Q9LY71), CKX7 (Q9FUJ1)
- Oryza sativa subsp. indica (Rice): CKX8 (A2XVN3)
- Oryza sativa subsp. japonica (Rice): CKX10 (Q5Z620), CKX11 (Q6Z955), CKX1 (Q0JQ12), CKX2 (Q4ADV8), CKX3 (Q8LNV6), CKX4 (Q5JLP4), CKX5 (Q5ZAY9), CKX6 (Q6YW51), CKX7 (Q6YW50), CKX8 (A3AVP1), CKX9 (Q75K78)
- Triticum aestivum (Wheat): P58763
- Zea mays (Maize): CKX1 (Q9T0N8)
